Organism: Methylobacillus flagellatus (strain ATCC 51484 / DSM 6875 / VKM B-1610 / KT)

Member: Acyl carrier protein, gene acpP (Mfla_1504), UniProt Q1H165
  Location: Cytoplasm
  Function: Carrier of the growing fatty acid chain in fatty acid biosynthesis.
  Evidence for the pathway: by sequence model
Member: 3-hydroxydecanoyl-[acyl-carrier-protein] dehydratase, gene fabA (Mfla_1894), UniProt Q1H026, EC 4.2.1.59, 5.3.3.14
  a (3R)-hydroxyacyl-[ACP] = a (2E)-enoyl-[ACP] + H2O [RHEA:13097]
  (3R)-hydroxydecanoyl-[ACP] = (2E)-decenoyl-[ACP] + H2O [RHEA:41860]
  (2E)-decenoyl-[ACP] = (3Z)-decenoyl-[ACP] [RHEA:23568]
  Location: Cytoplasm
  Evidence for the pathway: by sequence model
Member: Enoyl-[acyl-carrier-protein] reductase [NADH], gene fabV (Mfla_1676), UniProt Q1H0P3, EC 1.3.1.9
  a 2,3-saturated acyl-[ACP] + NAD(+) = a (2E)-enoyl-[ACP] + NADH + H(+) [RHEA:10240]
  Evidence for the pathway: by sequence model

Pathway: fatty acid biosynthesis (lipid metabolism) in Methylobacillus flagellatus (strain ATCC 51484 / DSM 6875 / VKM B-1610 / KT).
